Text mining of the figure suggests these Homo sapiens genes: SSB, MRE11, ATM, RAD50, RAD52, RPA2, RAD51, BRCA1, XRCC1, PARG

Caption: Model of PARP function in base excision repair and consequences of PARP inhibition. PARP is recruited and activated to sites of spontaneous or drug-induced single-strand DNA damage through its DNA binding domain. ADP-ribose is then polymerized from its substrate NAD+ to PARP-1 itself at the automodification domain and to histone (H1 and H2B) tails, forming linear and branched poly(ADP-ribose) chains. Histone poly(ADP-ribosyl)ation causes relaxation of the chromatin to accommodate more DNA repair enzymes. The auto-poly(ADP-ribosyl)ation of PARP-1 creates a negatively charged region that mediates the recruitment of base excision repair proteins, including XRCC1 (X-ray repair cross-complementing 1), DNA polymerase β and DNA ligase III. After repair of damaged DNA, PARP-1 dissociates and the poly(ADP-ribose) chains are degraded by poly(ADP-ribose) glycohydrolase (PARG) and possibly the ADP-ribose hydrolase ARH3 to produce PARP and ADP-ribose, which is converted to AMP by NUDIX. PARP hyperactivation can cause cell death by mechanisms involving NAD+ depletion and AMP accumulation. Consequences of PARP inhibition are as follows: When PARP is inhibited, unresolved single-strand breaks will accumulate and convert into double-strand DNA legions in the S-phase. The MRN complex and ATM are recruited to sites of double-strand DNA damage and damage repair signaling is initiated. Of note, MRN and ATM will likely be less efficiently recruited because of PARP inhibition, resulting in prolonged double-strand breaks. During the S-phase, ATM activation will result in activation of homologous recombination repair (HR) proteins such as BRCA1, BRCA2, RPA2, RAD51, RAD52 and potentially FANCD2 proteins. Functional Rad51-mediated HR may then repair DNA breaks through homology search, strand invasion, DNA synthesis and ligation. In the absence of a functional HR pathway, dsDNA breaks may persist or be repaired by the error-prone NHEJ pathway.
Paper: Poly(ADP-Ribose) Polymerase-1 Inhibition: Preclinical and Clinical Development of Synthetic Lethality. Mary Leung, et al. Mol Med. 2011 Jul-Aug;17(7-8):854-862. PMC3146606, F2
Pathway figure: PARP function in base excision repair and consequences of PARP inhibition
